Disease: Subacute thyroiditis
KEGG disease H01647
Also called: Subacute granulomatous thyroiditis; De Quervain thyroiditis
Category: Endocrine and metabolic disease

Subacute thyroiditis (SAT), also called subacute granulomatous or de Quervain thyroiditis, is a spontaneously remitting, painful, inflammatory disease of the thyroid gland, which is considered the most common cause of painful thyroiditis. It is an uncommon but important cause of fever of unknown origin (FUO). SAT is often preceded by an upper respiratory tract infection and occurs concurrently with outbreaks of viral diseases (mumps, measles, influenza). However, the exact etiology is unknown. Clinically, it presents with acute onset of pain in the thyroid region. The pain may be exacerbated by turning the head or swallowing, and may radiate to the jaw, ear or chest. Common initial clinical features include low-grade fever, fatigue, and mild thyrotoxic manifestations. The physical examination, an elevated erythrocyte sedimentation rate, an elevated thyroglobulin level, and a depressed radioactive iodine uptake confirm the diagnosis. Therapy with antithyroid drugs is not indicated in patients with SAT because this disorder is caused by the release of preformed thyroid hormone rather than synthesis of new T3 and T4. Therapy with beta blockers may be indicated for the symptomatic treatment of thyrotoxicosis. Nonsteroidal anti-inflammatory drugs are generally effective in reducing thyroid pain in patients with mild cases. Patients with more severe disease require a tapering dosage of prednisone given over two to four weeks.

## Classification
  Human diseases in ICD-11 classification > 05 Endocrine, nutritional or metabolic diseases > Endocrine diseases > Disorders of the thyroid gland or thyroid hormones system > 5A03  Thyroiditis

## Comment
  See also H01645.

## Cross-references
  ICD-11: 5A03.1
  MeSH: D013968

## References
  Slatosky J et al. Thyroiditis: differential diagnosis and management. Am Fam Physician 61:1047-52, 1054 (2000)
  Alfadda AA et al. Subacute thyroiditis: clinical presentation and long term outcome. Int J Endocrinol 2014:794943 (2014) doi:10.1155/2014/794943
  Karachalios GN et al. Subacute thyroiditis presenting as fever of unknown origin. Int J Clin Pract 64:97-8 (2010) doi:10.1111/j.1742-1241.2006.00927.x
